Adck5: innate immunity interactions
Curated in InnateDB. Organism: Mus musculus.

- Adck5 interacts with Irf8 (physical association; Adck5 dna). chromatin immunoprecipitation array, macrophage, ascites, PMID 21731497